# CTF18-cohesion-RFC complex

Organism: Homo sapiens

## Subunits
Chromosome transmission fidelity protein 18 homolog (CHTF18, UniProt Q8WVB6). Chromosome cohesion factor involved in sister chromatid cohesion and fidelity of chromosome transmission. Component of one of the cell nuclear antigen loader complexes, CTF18-replication factor C (CTF18-RFC), which consists of CTF18, CTF8, DCC1, RFC2, RFC3, RFC4 and RFC5. The CTF18-RFC complex binds to single-stranded and primed DNAs and has weak ATPase activity that is stimulated by the presence of primed DNA, replication protein A (RPA) and by proliferating cell nuclear antigen (PCNA). The CTF18-RFC complex catalyzes the ATP-dependent loading of PCNA onto primed and gapped DNA. It also interacts with and stimulates DNA polymerase POLH.
Sister chromatid cohesion protein DCC1 (DSCC1, UniProt Q9BVC3). Loads PCNA onto primed templates regulating velocity, spacing and restart activity of replication forks. May couple DNA replication to sister chromatid cohesion through regulation of the acetylation of the cohesin subunit SMC3.
Replication factor C subunit 2 (RFC2, UniProt P35250). The elongation of primed DNA templates by DNA polymerase delta and epsilon requires the action of the accessory proteins proliferating cell nuclear antigen (PCNA) and activator 1. This subunit binds ATP (By similarity).
Replication factor C subunit 3 (RFC3, UniProt P40938). The elongation of primed DNA templates by DNA polymerase delta and epsilon requires the action of the accessory proteins proliferating cell nuclear antigen (PCNA) and activator 1.
Replication factor C subunit 4 (RFC4, UniProt P35249). The elongation of primed DNA templates by DNA polymerase delta and epsilon requires the action of the accessory proteins proliferating cell nuclear antigen (PCNA) and activator 1. This subunit may be involved in the elongation of the multiprimed DNA template.
Replication factor C subunit 5 (RFC5, UniProt P40937). The elongation of primed DNA templates by DNA polymerase delta and epsilon requires the action of the accessory proteins proliferating cell nuclear antigen (PCNA) and activator 1.